Pathway figure: Glucose metabolic pathways in the heart
Paper: Glucose Metabolism in Cardiac Hypertrophy and Heart Failure. Diem H. Tran, et al. J Am Heart Assoc. 2019 Jun 18;8(12):e012673. PMC6645632, F1

Caption: Glucose metabolic pathways in the heart. In cardiomyocytes, glucose is transported through glucose transporters GLUT1 or GLUT4. Polyol pathway‐derived sorbitol and fructose may be converted to AGEs or fructose 6‐P for glycolytic use. Intracellular glucose can be phosphorylated to glucose 6‐phosphate by hexokinase (HK). Glucose 6‐phosphate is then metabolized bv multiple pathways, including glycolysis, pentose phosphate pathway (PPP), and hexosamine biosynthetic pathway (HBP). In the cytosol, pyruvate can be utilized to form alanine or lactate. In mitochondria, pyruvate is converted to acetyl‐CoA for the tricarboxylic acid cycle. Ribulose 5‐P derived from PPP can be used for pyrimidine/purine synthesis or converted into intermediates of glycolysis. UDP‐GlcNAc, the final product of HBP, serves as a substrate for the synthesis of proteoglycans, hyaluronan, glycolipid, GPI anchor, O‐GlcNAc modification, and N‐glycan. AGEs indicates advanced glycation end products; fructose 6‐P, fructose 6‐phosphate; GLUT, glucose transporter; glyceraldehyde 3‐P, glyceraldehyde 3‐phosphate; GPI, glycosylphosphatidylinositol; O‐GlcNAc, O‐linked β‐N‐acetylglucosamine; ribulose 5‐P, ribulose 5‐phosphate; UDP‐GlcNAc, uridine diphosphate N‐acetylglucosamine.
